Text mining of the figure suggests these Homo sapiens genes: CYP2C19, CYP1A2, CYP2B6, CYP2C9

Caption: Metabolic pathway of Clopidogrel
Paper: Phase 1 study of novel anti-platelet agent to overcome pharmacogenomic limitations of clopidogrel. Anil Pareek, et al. Open Heart. 2025;12(1). PMC11815446, F1
Pathway figure: Metabolic pathway of Clopidogrel
